Relations of Homo sapiens TSPY26P in Comparative Toxicogenomics Database, through Pathway Commons

TSPY26P is affected by acrylamide [PMID 32763439]; aflatoxin B1 [PMID 27153756]; aristolochic acid A [PMID 33212167]; methylmercury chloride [PMID 28001369]; nickel atom [PMID 24768652]; paracetamol [PMID 22230336]; sunitinib [PMID 31533062]; valproic acid [PMID 28001369, 29154799].